Transcription factor: Zfp423 (zinc finger protein 423)
Species: Mus musculus
Database: TRRUST v2
Content: regulatory links found by sentence-based text mining and checked by hand

Activated targets (1):
- Pparg (peroxisome proliferator activated receptor gamma): PMID 20200519

Repressed targets (1):
- Ebf1 (early B cell factor 1): PMID 16943432

Targets, direction not stated (2):
- Smad1 (SMAD family member 1): PMID 16943432
- Smad4 (SMAD family member 4): PMID 16943432
